MNXR180110: TR_met808_c_x

Reaction: Oxidized-Flavoproteins (MNXM729102) [side 1] = Oxidized-Flavoproteins (MNXM729102) [side 2]
Mass and charge balanced. Transport between compartments.

The same reaction in each source database:
- ModelSEED rxn32169 (TR_met808_c_x): Oxidized-Flavoproteins [inside] = Oxidized-Flavoproteins [outside]
